Organism: Photobacterium profundum (strain SS9)

Sub-pathway: 5-aminolevulinate from L-glutamyl-tRNA(Glu)
Step 1 of 2: Glutamyl-tRNA reductase, gene hemA (PBPRA2846), UniProt Q6LNB3, EC 1.2.1.70
  (S)-4-amino-5-oxopentanoate + tRNA(Glu) + NADP(+) = L-glutamyl-tRNA(Glu) + NADPH + H(+) [RHEA:12344]
  Function: Catalyzes the NADPH-dependent reduction of glutamyl-tRNA(Glu) to glutamate 1-semialdehyde (GSA).
  Evidence for the pathway: by sequence model
Step 2 of 2: Glutamate-1-semialdehyde 2,1-aminomutase, gene hemL (PBPRA0529), UniProt Q6LUS3, EC 5.4.3.8
  (S)-4-amino-5-oxopentanoate = 5-aminolevulinate [RHEA:14265]
  Cofactors: pyridoxal 5'-phosphate
  Location: Cytoplasm
  Evidence for the pathway: by sequence model

Sub-pathway: coproporphyrinogen-III from 5-aminolevulinate
Step 4 of 4: Uroporphyrinogen decarboxylase, gene hemE (PBPRA3428), UniProt Q6LLW6, EC 4.1.1.37
  uroporphyrinogen III + 4 H(+) = coproporphyrinogen III + 4 CO2 [RHEA:19865]
  Location: Cytoplasm
  Evidence for the pathway: by sequence model

Sub-pathway: protoporphyrinogen-IX from coproporphyrinogen-III (O2 route)
Step 1 of 1: Oxygen-dependent coproporphyrinogen-III oxidase, gene hemF (PBPRA3572), UniProt Q6LLK0, EC 1.3.3.3
  coproporphyrinogen III + O2 + 2 H(+) = protoporphyrinogen IX + 2 CO2 + 2 H2O [RHEA:18257]
  Cofactors: a divalent metal cation
  Location: Cytoplasm
  Function: Involved in the heme biosynthesis. Catalyzes the aerobic oxidative decarboxylation of propionate groups of rings A and B of coproporphyrinogen-III to yield the vinyl groups in protoporphyrinogen-IX.
  Evidence for the pathway: by sequence model

Pathway: protoporphyrin-IX biosynthesis (porphyrin-containing compound metabolism) in Photobacterium profundum (strain SS9).
